Pathway: 4-amino-4-deoxy-beta-L-arabinose-lipid A biosynthesis
Organism: Escherichia coli O6:K15:H31 (strain 536 / UPEC)

Class: Lipopolysaccharide metabolism

Member: Undecaprenyl phosphate-alpha-4-amino-4-deoxy-L-arabinose arabinosyl transferase, gene arnT (ECP_2300), UniProt Q0TFI5, EC 2.4.2.43
  4-amino-4-deoxy-alpha-L-arabinopyranosyl di-trans,octa-cis-undecaprenyl phosphate + lipid IVA = lipid IIA + di-trans,octa-cis-undecaprenyl phosphate.
  Location: Cell inner membrane; Multi-pass membrane protein
  Evidence for the pathway: by sequence model
